Bordbar2011_TissueSpecific-Myocyte_MetablicNetwork (BioModels MODEL1111070002): Asparagine Metabolism
Organism: Homo sapiens
1 reaction and 2 genes.

- L-Asparagine + H2O -> L-Aspartate + Ammonium in the cytoplasm. L-asparaginase (EC 3.5.1.1, 3.5.1.38, 3.5.5.4), encoded by NM_001083926.1 or NM_025080.2.